# C1b-C1c:*-X:C1a+X-C1a+X
KEGG reaction class RC02446 (atom-type changes at the reaction centre, the different atoms and the matched atoms)

Substrate-product pairs:
* 1,1-Dichloroethane / Chloroethane

Reactions:
* 1,1-Dichloroethane <=> Chloroethane + Hydrochloric acid (R09155)

Pathways:
* Chloroalkane and chloroalkene degradation (rn00625)
* Microbial metabolism in diverse environments (rn01120)
